(-)-medicarpin biosynthesis

Source: MetaCyc pathway diagram

Processes:
1. formononetin + O2 + H+ + NADPH => NADP+ + 2-hydroxyformononetin + H2O
   catalysed by: isoflavone 2'-hydroxylase [nuclear envelope lumen]; isoflavone 2'-hydroxylase
2. H+ + NADPH + 2-hydroxyformononetin => NADP+ + (3R)-vestitone
   catalysed by: isoflavone reductase
3. H+ + NADPH + (3R)-vestitone => NADP+ + (3R,4R)-7,2'-dihydroxy-4'-methoxyisoflavanol
   catalysed by: pterocarpan synthase; vestitone reductase (inhibited by (3R)-vestitone)
4. (3R,4R)-7,2'-dihydroxy-4'-methoxyisoflavanol => (-)-medicarpin + H2O
   catalysed by: 7,2'-dihydroxy-4'-methoxy-isoflavanol dehydratase; pterocarpan synthase

Identifier: PWY-2463
